3-Methylxanthine (cpd15073) in ModelSEED biochemistry

formula C6H6N4O2, charge 0, mass 166.0; SMILES Cn1c(=O)[nH]c(=O)c2[nH]cnc21; InChIKey GMSNIKWWOQHZGF-UHFFFAOYSA-N

Synonyms: 3,7-dihydro-3-methyl-1H-purine-2,6-dione; 3-methyl-3,7(9)-dihydro-purine-2,6-dione; 3-methyl-3,7-dihydro-1H-purine-2,6-dione; N(1)-demethyltheophylline

KEGG C16357; MetaCyc 3-METHYLXANTHINE; ChEBI 62208

Formed in:
- NADH + O2 + H+ + Theobromine => H2O + NAD + Formaldehyde + 3-Methylxanthine (rxn07753, EC 1.13.12.-)
- NADPH + O2 + H+ + Theobromine => H2O + NADP + Formaldehyde + 3-Methylxanthine (rxn07754, EC 1.13.12.-)
- NADH + O2 + H+ + Theophylline => H2O + NAD + Formaldehyde + 3-Methylxanthine (rxn07763, EC 1.13.12.-)
- NADPH + O2 + H+ + Theophylline => H2O + NADP + Formaldehyde + 3-Methylxanthine (rxn07764, EC 1.13.12.-)
- H+ + Theophylline + Demethylated-methyl-acceptors <=> 3-Methylxanthine + Methylated-methyl-acceptors (rxn21925)
- S-Adenosyl-L-methionine + XAN => S-Adenosyl-homocysteine + H+ + 3-Methylxanthine (rxn24324)
- O2 + H+ + Theophylline + NADH-P-OR-NOP <=> H2O + Formaldehyde + 3-Methylxanthine + NAD-P-OR-NOP (rxn44199)
Consumed in:
- NADH + O2 + H+ + 3-Methylxanthine => H2O + NAD + Formaldehyde + XAN (rxn07757, EC 1.13.12.-)
- NADPH + O2 + H+ + 3-Methylxanthine => H2O + NADP + Formaldehyde + XAN (rxn07758, EC 1.13.12.-)
- H+ + 3-Methylxanthine + Demethylated-methyl-acceptors <=> XAN + Methylated-methyl-acceptors (rxn21927)
- 3-Methylxanthine => 3-methylurate (rxn23396)
- S-Adenosyl-L-methionine + 3-Methylxanthine <=> S-Adenosyl-homocysteine + H+ + Theobromine (rxn24325)
- O2 + H+ + 3-Methylxanthine + NADH-P-OR-NOP <=> H2O + Formaldehyde + XAN + NAD-P-OR-NOP (rxn42064)